Organism: Shewanella pealeana ATCC 700345
Source: RegPrecise 3
Regulator type: Transcription factor
Regulation mode: activator (repressor)
Size: 3 genes in 1 operons
Method: comparative genomics reconstruction; positions are relative to the first gene's start codon

Regulated operons:
Operon lldE-lldF-lldG
  Site: TAAATTAGCACTACTTTTTAC at -168 (score 5.8)
  lldE (Spea_2996): Predicted L-lactate dehydrogenase, Fe-S oxidoreductase subunit YkgE
  lldF (Spea_2997): Predicted L-lactate dehydrogenase, Iron-sulfur cluster-binding subunit YkgF
  lldG (Spea_2998): Predicted L-lactate dehydrogenase, hypothetical protein subunit SO1518

Regulon: LldR regulon
Biological process: Lactate utilization
Effector: L-lactate
Regulator family: LysR
Regulator locus tag: Spea_1178
Regulog: LldR - Shewanellaceae
